Pathway figure: Cytoskeleton remodeling and axonal transport
Paper: Transcriptional landscapes at the intersection of neuronal apoptosis and substance P-induced survival: exploring pathways and drug targets. S Paparone, et al. Cell Death Discov. 2016;2:16050. PMC4979452, F8
Automatic matches of the figure's words to Homo sapiens gene names (unchecked): SLIT2, APOE, CXCR4, LINGO1, NTNG2, OPA1, NEFM, ARHGEF1, HRAS, NEFH, SRGAP2, MARCKS, CDC42, REPS1, DCTN1, DCTN2, FARP2, RAC1, GFAP

Caption: Cytoskeleton remodeling and axonal transport. The cytoskeleton consists of three distinct, yet interconnected filament systems: microfilaments (actin filaments), intermediate filaments (IFs) and microtubules. Microfilaments are the thinnest filaments of the cytoskeleton and are composed of linear polymers of actin subunits. They act as tracks for the movement of myosin molecules and are controlled by the Rho family of small GTP-binding proteins such as Rho, Rac and Cdc42. Intermediate filaments (vimentin, desmin, desmuslin, glial fibrillary acidic protein, peripherin, nestin, α-internexin) organize the internal tridimensional structure of the cell, anchoring organelles and serving as structural components of the nuclear lamina. Neurofilaments are the principal intermediate filament type expressed by neurons and are formed by coassembly of neurofilament light polypeptide (NEFL), neurofilament medium polypeptide (NEFM) and heavy neurofilament subunit (NEFH) subunits. Peripherin is another IF protein. Neurofilaments are important protein cargoes for actin-associated motors, such as myosin and microtubule-associated motor, such as kinesin. Microtubules are polymers of α- and β-tubulin and, in association with other proteins such as dynein and dynactin, are important for axonal transport. Ephrins and their receptor tyrosine kinases play a pivotal role in axon guidance and synaptogenesis. Ephrin-A activation leads to the actin cytoskeleton reorganization and endocytosis. Ephrin-A signaling also promotes neurite outgrowth. Ephrin receptors also maintain feedback mechanisms that reverse signaling through their ephrin ligands. Clustering of ephrin-A molecules with ephrin-A receptors increases cellular adhesion. Conversely, activation of ephrin-B1 leads to the disassembly of focal adhesions. Pathway objects and links are described separately in .
